Effects and mechanisms of corosolic acid-induced anti-inflammatory and anti-MS activities
Biological effects of corosolic acid as an anti-inflammatory, anti-metabolic syndrome and anti-neoplasic natural compound. Jinwei Zhao, et al. Oncol Lett. 2021 Feb;21(2):84. PMC7723172, F3

Effects and mechanisms of corosolic acid-induced anti-inflammatory and anti-MS activities. The characteristics of MS include ROS, IR and inflammation. (A) Corosolic acid downregulates IKKβ and proinflammatory cytokines, inhibits macrophage infiltration and inflammation, and upregulates LKB-1, IRS-1 and Akt, which ameliorates IR via enhancing. AMPK activation in a LKB1-dependent manner. (B) Corosolic acid downregulates the expression of MCP-1, NLRP3 and IL-1 via the NF-κB pathway, downregulates the expression of IRAK-1, and inhibits inflammation. (C) Corosolic acid prevents ROS in MS. IKKβ, inhibitor of nuclear factor kappa-B kinase; LKB-1, liver kinase B1; IRS, insulin receptor substrate-1; Akt, protein kinase B; IR, insulin resistance; MCP-1, monocyte chemoattractant protein-1; NLRP3, NLR family pyrin domain containing 3; IL-1, interleukin-1; NF-κB, nuclear factor kappa-B; IRAK-1, inhibitor of IL-1 receptor-associated kinase; ROS, reactive oxygen species; AMPK, adenosine monophosphate-activated protein kinase; MS, metabolic syndrome; NAFLD, non-alcoholic fatty liver disease; ↑, indicates upregulation; ↓, indicates downregulation.

Possible Homo sapiens genes, matched automatically to the figure's text: HLA-DRB1, NLRP3, IRS1
